Organism: Bacillus subtilis 168
Source: SubtiWiki

Genes in order:
1. gutB (BSU_06150): D-sorbitol dehydrogenase
2. gutP (BSU_06160): glucitol permease
3. fruC (BSU_06170): fructokinase

Activated by: gutR
Sigma factor: sigA

Operon: gutB to fruC operon
